S-(1,2-dichlorovinyl)cysteine (part 11 of 20)
Homo sapiens, Comparative Toxicogenomics Database, MeSH C039961

- [S-(1,2-dichlorovinyl)cysteine affects the susceptibility to Lipopolysaccharides] which results in increased expression of LINC02108 mRNA (PMID 35811015)
- [S-(1,2-dichlorovinyl)cysteine co-treated with Lipopolysaccharides] results in increased expression of LINC02108 mRNA (PMID 35811015)
- [S-(1,2-dichlorovinyl)cysteine affects the susceptibility to Lipopolysaccharides] which results in increased expression of LINC02132 mRNA (PMID 35811015)
- [S-(1,2-dichlorovinyl)cysteine co-treated with Lipopolysaccharides] results in increased expression of LINC02132 mRNA (PMID 35811015)
- [S-(1,2-dichlorovinyl)cysteine affects the susceptibility to Lipopolysaccharides] which results in increased expression of LINC02139 mRNA (PMID 35811015)
- [S-(1,2-dichlorovinyl)cysteine affects the susceptibility to Lipopolysaccharides] which results in increased expression of LINC02154 mRNA (PMID 35811015)
- [S-(1,2-dichlorovinyl)cysteine co-treated with Lipopolysaccharides] results in increased expression of LINC02154 mRNA (PMID 35811015)
- [S-(1,2-dichlorovinyl)cysteine affects the susceptibility to Lipopolysaccharides] which results in increased expression of LINC02159 mRNA (PMID 35811015)
- [S-(1,2-dichlorovinyl)cysteine co-treated with Lipopolysaccharides] results in increased expression of LINC02159 mRNA (PMID 35811015)
- [S-(1,2-dichlorovinyl)cysteine affects the susceptibility to Lipopolysaccharides] which results in increased expression of LINC02185 mRNA (PMID 35811015)
- [S-(1,2-dichlorovinyl)cysteine co-treated with Lipopolysaccharides] results in decreased expression of LINC02185 mRNA (PMID 35811015)
- [S-(1,2-dichlorovinyl)cysteine affects the susceptibility to Lipopolysaccharides] which results in increased expression of LINC02198 mRNA (PMID 35811015)
- [S-(1,2-dichlorovinyl)cysteine co-treated with Lipopolysaccharides] results in increased expression of LINC02198 mRNA (PMID 35811015)
- [S-(1,2-dichlorovinyl)cysteine affects the susceptibility to Lipopolysaccharides] which results in increased expression of LINC02202 mRNA (PMID 35811015)
- [S-(1,2-dichlorovinyl)cysteine co-treated with Lipopolysaccharides] results in increased expression of LINC02202 mRNA (PMID 35811015)
- [S-(1,2-dichlorovinyl)cysteine co-treated with Lipopolysaccharides] results in decreased expression of LINC02234 mRNA (PMID 35811015)
- [S-(1,2-dichlorovinyl)cysteine affects the susceptibility to Lipopolysaccharides] which results in increased expression of LINC02254 mRNA (PMID 35811015)
- [S-(1,2-dichlorovinyl)cysteine co-treated with Lipopolysaccharides] results in increased expression of LINC02254 mRNA (PMID 35811015)
- [S-(1,2-dichlorovinyl)cysteine affects the susceptibility to Lipopolysaccharides] which results in increased expression of LINC02273 mRNA (PMID 35811015)
- [S-(1,2-dichlorovinyl)cysteine co-treated with Lipopolysaccharides] results in increased expression of LINC02273 mRNA (PMID 35811015)
- [S-(1,2-dichlorovinyl)cysteine affects the susceptibility to Lipopolysaccharides] which results in increased expression of LINC02290 mRNA (PMID 35811015)
- [S-(1,2-dichlorovinyl)cysteine co-treated with Lipopolysaccharides] results in increased expression of LINC02290 mRNA (PMID 35811015)
- [S-(1,2-dichlorovinyl)cysteine affects the susceptibility to Lipopolysaccharides] which results in increased expression of LINC02328 mRNA (PMID 35811015)
- [S-(1,2-dichlorovinyl)cysteine co-treated with Lipopolysaccharides] results in increased expression of LINC02328 mRNA (PMID 35811015)
- [S-(1,2-dichlorovinyl)cysteine co-treated with Lipopolysaccharides] results in increased expression of LINC02340 mRNA (PMID 35811015)
- [S-(1,2-dichlorovinyl)cysteine affects the susceptibility to Lipopolysaccharides] which results in increased expression of LINC02357 mRNA (PMID 35811015)
- [S-(1,2-dichlorovinyl)cysteine affects the susceptibility to Lipopolysaccharides] which results in increased expression of LINC02362 mRNA (PMID 35811015)
- [S-(1,2-dichlorovinyl)cysteine co-treated with Lipopolysaccharides] results in increased expression of LINC02362 mRNA (PMID 35811015)
- [S-(1,2-dichlorovinyl)cysteine affects the susceptibility to Lipopolysaccharides] which results in increased expression of LINC02363 mRNA (PMID 35811015)
- [S-(1,2-dichlorovinyl)cysteine affects the susceptibility to Lipopolysaccharides] which results in increased expression of LINC02384 mRNA (PMID 35811015)
- [S-(1,2-dichlorovinyl)cysteine affects the susceptibility to Lipopolysaccharides] which results in increased expression of LINC02392 mRNA (PMID 35811015)
- [S-(1,2-dichlorovinyl)cysteine co-treated with Lipopolysaccharides] results in increased expression of LINC02392 mRNA (PMID 35811015)
- [S-(1,2-dichlorovinyl)cysteine affects the susceptibility to Lipopolysaccharides] which results in increased expression of LINC02413 mRNA (PMID 35811015)
- [S-(1,2-dichlorovinyl)cysteine co-treated with Lipopolysaccharides] results in increased expression of LINC02413 mRNA (PMID 35811015)
- [S-(1,2-dichlorovinyl)cysteine co-treated with Lipopolysaccharides] results in increased expression of LINC02416 mRNA (PMID 35811015)
- S-(1,2-dichlorovinyl)cysteine inhibits the reaction [Lipopolysaccharides results in increased expression of LINC02416 mRNA] (PMID 35811015)
- [S-(1,2-dichlorovinyl)cysteine affects the susceptibility to Lipopolysaccharides] which results in increased expression of LINC02427 mRNA (PMID 35811015)
- [S-(1,2-dichlorovinyl)cysteine co-treated with Lipopolysaccharides] results in increased expression of LINC02427 mRNA (PMID 35811015)
- S-(1,2-dichlorovinyl)cysteine inhibits the reaction [Lipopolysaccharides results in decreased expression of LINC02432 mRNA] (PMID 35811015)
- [S-(1,2-dichlorovinyl)cysteine affects the susceptibility to Lipopolysaccharides] which results in increased expression of LINC02453 mRNA (PMID 35811015)
- [S-(1,2-dichlorovinyl)cysteine affects the susceptibility to Lipopolysaccharides] which results in increased expression of LINC02478 mRNA (PMID 35811015)
- [S-(1,2-dichlorovinyl)cysteine affects the susceptibility to Lipopolysaccharides] which results in increased expression of LINC02487 mRNA (PMID 35811015)
- [S-(1,2-dichlorovinyl)cysteine affects the susceptibility to Lipopolysaccharides] which results in increased expression of LINC02541 mRNA (PMID 35811015)
- [S-(1,2-dichlorovinyl)cysteine co-treated with Lipopolysaccharides] results in increased expression of LINC02541 mRNA (PMID 35811015)
- [S-(1,2-dichlorovinyl)cysteine co-treated with Lipopolysaccharides] results in increased expression of LINC02547 mRNA (PMID 35811015)
- [S-(1,2-dichlorovinyl)cysteine affects the susceptibility to Lipopolysaccharides] which results in increased expression of LINC02561 mRNA (PMID 35811015)
- [S-(1,2-dichlorovinyl)cysteine co-treated with Lipopolysaccharides] results in increased expression of LINC02561 mRNA (PMID 35811015)
- [S-(1,2-dichlorovinyl)cysteine co-treated with Lipopolysaccharides] results in increased expression of LINC02562 mRNA (PMID 35811015)
- [S-(1,2-dichlorovinyl)cysteine co-treated with Lipopolysaccharides] results in increased expression of LINC02569 mRNA (PMID 35811015)
- [S-(1,2-dichlorovinyl)cysteine affects the susceptibility to Lipopolysaccharides] which results in increased expression of LINC02593 mRNA (PMID 35811015)
- [S-(1,2-dichlorovinyl)cysteine co-treated with Lipopolysaccharides] results in decreased expression of LINC02593 mRNA (PMID 35811015)
- [S-(1,2-dichlorovinyl)cysteine affects the susceptibility to Lipopolysaccharides] which results in increased expression of LINC02599 mRNA (PMID 35811015)
- [S-(1,2-dichlorovinyl)cysteine co-treated with Lipopolysaccharides] results in increased expression of LINC02599 mRNA (PMID 35811015)
- [S-(1,2-dichlorovinyl)cysteine co-treated with Lipopolysaccharides] results in decreased expression of LINC02600 mRNA (PMID 35811015)
- [S-(1,2-dichlorovinyl)cysteine affects the susceptibility to Lipopolysaccharides] which results in increased expression of LINC02605 mRNA (PMID 35811015)
- [S-(1,2-dichlorovinyl)cysteine co-treated with Lipopolysaccharides] results in increased expression of LINC02605 mRNA (PMID 35811015)
- S-(1,2-dichlorovinyl)cysteine inhibits the reaction [Lipopolysaccharides results in decreased expression of LINC02606 mRNA] (PMID 35811015)
- [S-(1,2-dichlorovinyl)cysteine affects the susceptibility to Lipopolysaccharides] which results in increased expression of LINC02608 mRNA (PMID 35811015)
- [S-(1,2-dichlorovinyl)cysteine affects the susceptibility to Lipopolysaccharides] which results in increased expression of LINC02611 mRNA (PMID 35811015)
- [S-(1,2-dichlorovinyl)cysteine co-treated with Lipopolysaccharides] results in decreased expression of LINC02611 mRNA (PMID 35811015)
- [S-(1,2-dichlorovinyl)cysteine co-treated with Lipopolysaccharides] results in increased expression of LINC02612 mRNA (PMID 35811015)
- [S-(1,2-dichlorovinyl)cysteine affects the susceptibility to Lipopolysaccharides] which results in increased expression of LINC02621 mRNA (PMID 35811015)
- [S-(1,2-dichlorovinyl)cysteine co-treated with Lipopolysaccharides] results in increased expression of LINC02621 mRNA (PMID 35811015)
- [S-(1,2-dichlorovinyl)cysteine co-treated with Lipopolysaccharides] results in decreased expression of LINC02724 mRNA (PMID 35811015)
- [S-(1,2-dichlorovinyl)cysteine co-treated with Lipopolysaccharides] results in increased expression of LINC02733 mRNA (PMID 35811015)
- [S-(1,2-dichlorovinyl)cysteine affects the susceptibility to Lipopolysaccharides] which results in increased expression of LINC02752 mRNA (PMID 35811015)
- [S-(1,2-dichlorovinyl)cysteine co-treated with Lipopolysaccharides] results in increased expression of LINC02752 mRNA (PMID 35811015)
- [S-(1,2-dichlorovinyl)cysteine affects the susceptibility to Lipopolysaccharides] which results in increased expression of LINC02757 mRNA (PMID 35811015)
- [S-(1,2-dichlorovinyl)cysteine co-treated with Lipopolysaccharides] results in increased expression of LINC02757 mRNA (PMID 35811015)
- [S-(1,2-dichlorovinyl)cysteine affects the susceptibility to Lipopolysaccharides] which results in increased expression of LINC02765 mRNA (PMID 35811015)
- [S-(1,2-dichlorovinyl)cysteine affects the susceptibility to Lipopolysaccharides] which results in increased expression of LINC02812 mRNA (PMID 35811015)
- [S-(1,2-dichlorovinyl)cysteine co-treated with Lipopolysaccharides] results in decreased expression of LINC02812 mRNA (PMID 35811015)
- [S-(1,2-dichlorovinyl)cysteine affects the susceptibility to Lipopolysaccharides] which results in increased expression of LINC02842 mRNA (PMID 35811015)
- [S-(1,2-dichlorovinyl)cysteine co-treated with Lipopolysaccharides] results in increased expression of LINC02842 mRNA (PMID 35811015)
- [S-(1,2-dichlorovinyl)cysteine co-treated with Lipopolysaccharides] results in increased expression of LINC02848 mRNA (PMID 35811015)
- [S-(1,2-dichlorovinyl)cysteine affects the susceptibility to Lipopolysaccharides] which results in increased expression of LINC02865 mRNA (PMID 35811015)
- [S-(1,2-dichlorovinyl)cysteine co-treated with Lipopolysaccharides] results in increased expression of LINC02865 mRNA (PMID 35811015)
- S-(1,2-dichlorovinyl)cysteine inhibits the reaction [Lipopolysaccharides results in decreased expression of LINC02870 mRNA] (PMID 35811015)
- [S-(1,2-dichlorovinyl)cysteine co-treated with Lipopolysaccharides] results in increased expression of LINC02872 mRNA (PMID 35811015)
- [S-(1,2-dichlorovinyl)cysteine affects the susceptibility to Lipopolysaccharides] which results in increased expression of LINC02897 mRNA (PMID 35811015)
- [S-(1,2-dichlorovinyl)cysteine co-treated with Lipopolysaccharides] results in decreased expression of LINC02897 mRNA (PMID 35811015)
- [S-(1,2-dichlorovinyl)cysteine affects the susceptibility to Lipopolysaccharides] which results in increased expression of LINC02898 mRNA (PMID 35811015)
- [S-(1,2-dichlorovinyl)cysteine co-treated with Lipopolysaccharides] results in decreased expression of LINC02898 mRNA (PMID 35811015)
- [S-(1,2-dichlorovinyl)cysteine affects the susceptibility to Lipopolysaccharides] which results in increased expression of LINC02908 mRNA (PMID 35811015)
- [S-(1,2-dichlorovinyl)cysteine affects the susceptibility to Lipopolysaccharides] which results in increased expression of LINC02910 mRNA (PMID 35811015)
- [S-(1,2-dichlorovinyl)cysteine co-treated with Lipopolysaccharides] results in decreased expression of LINC02910 mRNA (PMID 35811015)
- [S-(1,2-dichlorovinyl)cysteine affects the susceptibility to Lipopolysaccharides] which results in increased expression of LINC02913 mRNA (PMID 35811015)
- [S-(1,2-dichlorovinyl)cysteine affects the susceptibility to Lipopolysaccharides] which results in increased expression of LINC02915 mRNA (PMID 35811015)
- [S-(1,2-dichlorovinyl)cysteine affects the susceptibility to Lipopolysaccharides] which results in increased expression of LINC03122 mRNA (PMID 35811015)
- [S-(1,2-dichlorovinyl)cysteine affects the susceptibility to Lipopolysaccharides] which results in increased expression of LINC-ADAIN mRNA (PMID 35811015)
- [S-(1,2-dichlorovinyl)cysteine affects the susceptibility to Lipopolysaccharides] which results in increased expression of LINGO1 mRNA (PMID 35811015)
- [S-(1,2-dichlorovinyl)cysteine affects the susceptibility to Lipopolysaccharides] which results in increased expression of LINGO3 mRNA (PMID 35811015)
- [S-(1,2-dichlorovinyl)cysteine affects the susceptibility to Lipopolysaccharides] which results in increased expression of LIPH mRNA (PMID 35811015)
- [S-(1,2-dichlorovinyl)cysteine affects the susceptibility to Lipopolysaccharides] which results in increased expression of LIPJ mRNA (PMID 35811015)
- [S-(1,2-dichlorovinyl)cysteine co-treated with Lipopolysaccharides] results in increased expression of LIPJ mRNA (PMID 35811015)
- [S-(1,2-dichlorovinyl)cysteine affects the susceptibility to Lipopolysaccharides] which results in increased expression of LITAF mRNA (PMID 35811015)
- [S-(1,2-dichlorovinyl)cysteine co-treated with Lipopolysaccharides] results in decreased expression of LMNB1 mRNA (PMID 35811015)
- [S-(1,2-dichlorovinyl)cysteine affects the susceptibility to Lipopolysaccharides] which results in increased expression of LMO1 mRNA (PMID 35811015)
- [S-(1,2-dichlorovinyl)cysteine co-treated with Lipopolysaccharides] results in decreased expression of LMO1 mRNA (PMID 35811015)
- [S-(1,2-dichlorovinyl)cysteine co-treated with Lipopolysaccharides] results in decreased expression of LMO2 mRNA (PMID 35811015)
- [S-(1,2-dichlorovinyl)cysteine co-treated with Lipopolysaccharides] results in increased expression of LMOD1 mRNA (PMID 35811015)
- [S-(1,2-dichlorovinyl)cysteine affects the susceptibility to Lipopolysaccharides] which results in increased expression of LMX1B mRNA (PMID 35811015)
- [S-(1,2-dichlorovinyl)cysteine affects the susceptibility to Lipopolysaccharides] which results in increased expression of LNCOG mRNA (PMID 35811015)
- [S-(1,2-dichlorovinyl)cysteine co-treated with Lipopolysaccharides] results in decreased expression of LOXHD1 mRNA (PMID 35811015)
- [S-(1,2-dichlorovinyl)cysteine affects the susceptibility to Lipopolysaccharides] which results in increased expression of LOXL4 mRNA (PMID 35811015)
- [S-(1,2-dichlorovinyl)cysteine co-treated with Lipopolysaccharides] results in decreased expression of LOXL4 mRNA (PMID 35811015)
- [S-(1,2-dichlorovinyl)cysteine affects the susceptibility to Lipopolysaccharides] which results in increased expression of LPAR5 mRNA (PMID 35811015)
- [S-(1,2-dichlorovinyl)cysteine co-treated with Lipopolysaccharides] results in decreased expression of LPAR5 mRNA (PMID 35811015)
- [S-(1,2-dichlorovinyl)cysteine affects the susceptibility to Lipopolysaccharides] which results in increased expression of LPCAT4 mRNA (PMID 35811015)
- [S-(1,2-dichlorovinyl)cysteine co-treated with Lipopolysaccharides] results in decreased expression of LPCAT4 mRNA (PMID 35811015)
- [S-(1,2-dichlorovinyl)cysteine affects the susceptibility to Lipopolysaccharides] which results in increased expression of LPL mRNA (PMID 35811015)
- [S-(1,2-dichlorovinyl)cysteine co-treated with Lipopolysaccharides] results in decreased expression of LPL mRNA (PMID 35811015)
- [S-(1,2-dichlorovinyl)cysteine affects the susceptibility to Lipopolysaccharides] which results in increased expression of LPO mRNA (PMID 35811015)
- [S-(1,2-dichlorovinyl)cysteine affects the susceptibility to Lipopolysaccharides] which results in increased expression of LPP-AS1 mRNA (PMID 35811015)
- [S-(1,2-dichlorovinyl)cysteine co-treated with Lipopolysaccharides] results in increased expression of LPP-AS1 mRNA (PMID 35811015)
- [S-(1,2-dichlorovinyl)cysteine affects the susceptibility to Lipopolysaccharides] which results in increased expression of LRATD2 mRNA (PMID 35811015)
- [S-(1,2-dichlorovinyl)cysteine co-treated with Lipopolysaccharides] results in decreased expression of LRATD2 mRNA (PMID 35811015)
- [S-(1,2-dichlorovinyl)cysteine affects the susceptibility to Lipopolysaccharides] which results in increased expression of LRFN5 mRNA (PMID 35811015)
- [S-(1,2-dichlorovinyl)cysteine affects the susceptibility to Lipopolysaccharides] which results in increased expression of LRIG1 mRNA (PMID 35811015)
- [S-(1,2-dichlorovinyl)cysteine affects the susceptibility to Lipopolysaccharides] which results in increased expression of LRIG3 mRNA (PMID 35811015)
- [S-(1,2-dichlorovinyl)cysteine affects the susceptibility to Lipopolysaccharides] which results in increased expression of LRMP mRNA (PMID 35811015)
- [S-(1,2-dichlorovinyl)cysteine co-treated with Lipopolysaccharides] results in decreased expression of LRMP mRNA (PMID 35811015)
- [S-(1,2-dichlorovinyl)cysteine affects the susceptibility to Lipopolysaccharides] which results in increased expression of LRP1-AS mRNA (PMID 35811015)
- [S-(1,2-dichlorovinyl)cysteine affects the susceptibility to Lipopolysaccharides] which results in increased expression of LRP1B mRNA (PMID 35811015)
- [S-(1,2-dichlorovinyl)cysteine co-treated with Lipopolysaccharides] results in increased expression of LRP2BP mRNA (PMID 35811015)
- S-(1,2-dichlorovinyl)cysteine inhibits the reaction [Lipopolysaccharides results in increased expression of LRRC15 mRNA] (PMID 35811015)
- [S-(1,2-dichlorovinyl)cysteine co-treated with Lipopolysaccharides] results in decreased expression of LRRC2 mRNA (PMID 35811015)
- [S-(1,2-dichlorovinyl)cysteine affects the susceptibility to Lipopolysaccharides] which results in increased expression of LRRC20 mRNA (PMID 35811015)
- [S-(1,2-dichlorovinyl)cysteine co-treated with Lipopolysaccharides] results in decreased expression of LRRC20 mRNA (PMID 35811015)
- [S-(1,2-dichlorovinyl)cysteine affects the susceptibility to Lipopolysaccharides] which results in increased expression of LRRC25 mRNA (PMID 35811015)
- [S-(1,2-dichlorovinyl)cysteine co-treated with Lipopolysaccharides] results in decreased expression of LRRC25 mRNA (PMID 35811015)
- [S-(1,2-dichlorovinyl)cysteine co-treated with Lipopolysaccharides] results in increased expression of LRRC32 mRNA (PMID 35811015)
- S-(1,2-dichlorovinyl)cysteine inhibits the reaction [Lipopolysaccharides results in increased expression of LRRC32 mRNA] (PMID 35811015)
- [S-(1,2-dichlorovinyl)cysteine affects the susceptibility to Lipopolysaccharides] which results in increased expression of LRRC34 mRNA (PMID 35811015)
- [S-(1,2-dichlorovinyl)cysteine co-treated with Lipopolysaccharides] results in decreased expression of LRRC34 mRNA (PMID 35811015)
- [S-(1,2-dichlorovinyl)cysteine affects the susceptibility to Lipopolysaccharides] which results in increased expression of LRRC37A5P mRNA (PMID 35811015)
- S-(1,2-dichlorovinyl)cysteine inhibits the reaction [Lipopolysaccharides results in increased expression of LRRC38 mRNA] (PMID 35811015)
- [S-(1,2-dichlorovinyl)cysteine co-treated with Lipopolysaccharides] results in increased expression of LRRC3-DT mRNA (PMID 35811015)
- [S-(1,2-dichlorovinyl)cysteine affects the susceptibility to Lipopolysaccharides] which results in increased expression of LRRC4 mRNA (PMID 35811015)
- [S-(1,2-dichlorovinyl)cysteine affects the susceptibility to Lipopolysaccharides] which results in increased expression of LRRC45 mRNA (PMID 35811015)
- [S-(1,2-dichlorovinyl)cysteine affects the susceptibility to Lipopolysaccharides] which results in increased expression of LRRC53 mRNA (PMID 35811015)
- [S-(1,2-dichlorovinyl)cysteine affects the susceptibility to Lipopolysaccharides] which results in increased expression of LRRC7 mRNA (PMID 35811015)
- [S-(1,2-dichlorovinyl)cysteine co-treated with Lipopolysaccharides] results in increased expression of LRRC7 mRNA (PMID 35811015)
- [S-(1,2-dichlorovinyl)cysteine affects the susceptibility to Lipopolysaccharides] which results in increased expression of LRRC74B mRNA (PMID 35811015)
- [S-(1,2-dichlorovinyl)cysteine co-treated with Lipopolysaccharides] results in increased expression of LRRC74B mRNA (PMID 35811015)
- [S-(1,2-dichlorovinyl)cysteine affects the susceptibility to Lipopolysaccharides] which results in increased expression of LRRC77P mRNA (PMID 35811015)
- [S-(1,2-dichlorovinyl)cysteine co-treated with Lipopolysaccharides] results in decreased expression of LRRC77P mRNA (PMID 35811015)
- [S-(1,2-dichlorovinyl)cysteine affects the susceptibility to Lipopolysaccharides] which results in increased expression of LRRC8C mRNA (PMID 35811015)
- [S-(1,2-dichlorovinyl)cysteine co-treated with Lipopolysaccharides] results in decreased expression of LRRC8C mRNA (PMID 35811015)
- [S-(1,2-dichlorovinyl)cysteine co-treated with Lipopolysaccharides] results in decreased expression of LRRC8C-DT mRNA (PMID 35811015)
- [S-(1,2-dichlorovinyl)cysteine co-treated with Lipopolysaccharides] results in decreased expression of LRRC8E mRNA (PMID 35811015)
- [S-(1,2-dichlorovinyl)cysteine affects the susceptibility to Lipopolysaccharides] which results in increased expression of LRRIQ1 mRNA (PMID 35811015)
- [S-(1,2-dichlorovinyl)cysteine co-treated with Lipopolysaccharides] results in increased expression of LRRIQ1 mRNA (PMID 35811015)
- [S-(1,2-dichlorovinyl)cysteine affects the susceptibility to Lipopolysaccharides] which results in increased expression of LRRIQ3 mRNA (PMID 35811015)
- [S-(1,2-dichlorovinyl)cysteine affects the susceptibility to Lipopolysaccharides] which results in increased expression of LRRK2 mRNA (PMID 35811015)
- [S-(1,2-dichlorovinyl)cysteine co-treated with Lipopolysaccharides] results in decreased expression of LRRK2 mRNA (PMID 35811015)
- [S-(1,2-dichlorovinyl)cysteine affects the susceptibility to Lipopolysaccharides] which results in increased expression of LRRK2-DT mRNA (PMID 35811015)
- [S-(1,2-dichlorovinyl)cysteine co-treated with Lipopolysaccharides] results in decreased expression of LRRK2-DT mRNA (PMID 35811015)
- [S-(1,2-dichlorovinyl)cysteine affects the susceptibility to Lipopolysaccharides] which results in increased expression of LRRN1 mRNA (PMID 35811015)
- [S-(1,2-dichlorovinyl)cysteine co-treated with Lipopolysaccharides] results in increased expression of LRRN1 mRNA (PMID 35811015)
- [S-(1,2-dichlorovinyl)cysteine affects the susceptibility to Lipopolysaccharides] which results in increased expression of LRRN3 mRNA (PMID 35811015)
- [S-(1,2-dichlorovinyl)cysteine affects the susceptibility to Lipopolysaccharides] which results in increased expression of LRRTM3 mRNA (PMID 35811015)
- [S-(1,2-dichlorovinyl)cysteine co-treated with Lipopolysaccharides] results in increased expression of LRRTM3 mRNA (PMID 35811015)
- [S-(1,2-dichlorovinyl)cysteine co-treated with Lipopolysaccharides] results in increased expression of LSMEM1 mRNA (PMID 35811015)
- [S-(1,2-dichlorovinyl)cysteine affects the susceptibility to Lipopolysaccharides] which results in increased expression of LTA mRNA (PMID 35811015)
- [S-(1,2-dichlorovinyl)cysteine co-treated with Lipopolysaccharides] results in increased expression of LTA mRNA (PMID 35811015)
- [S-(1,2-dichlorovinyl)cysteine affects the susceptibility to Lipopolysaccharides] which results in increased expression of LUM mRNA (PMID 35811015)
- [S-(1,2-dichlorovinyl)cysteine affects the susceptibility to Lipopolysaccharides] which results in increased expression of LUZP2 mRNA (PMID 35811015)
- [S-(1,2-dichlorovinyl)cysteine co-treated with Lipopolysaccharides] results in increased expression of LUZP2 mRNA (PMID 35811015)
- [S-(1,2-dichlorovinyl)cysteine affects the susceptibility to Lipopolysaccharides] which results in increased expression of LY6E mRNA (PMID 35811015)
- [S-(1,2-dichlorovinyl)cysteine co-treated with Lipopolysaccharides] results in increased expression of LY6K mRNA (PMID 35811015)
- [S-(1,2-dichlorovinyl)cysteine affects the susceptibility to Lipopolysaccharides] which results in increased expression of LY86-AS1 mRNA (PMID 35811015)
- [S-(1,2-dichlorovinyl)cysteine co-treated with Lipopolysaccharides] results in increased expression of LY86-AS1 mRNA (PMID 35811015)
- [S-(1,2-dichlorovinyl)cysteine affects the susceptibility to Lipopolysaccharides] which results in increased expression of LY9 mRNA (PMID 35811015)
- [S-(1,2-dichlorovinyl)cysteine co-treated with Lipopolysaccharides] results in decreased expression of LY9 mRNA (PMID 35811015)
- [S-(1,2-dichlorovinyl)cysteine affects the susceptibility to Lipopolysaccharides] which results in increased expression of LYL1 mRNA (PMID 35811015)
- [S-(1,2-dichlorovinyl)cysteine co-treated with Lipopolysaccharides] results in decreased expression of LYL1 mRNA (PMID 35811015)
- [S-(1,2-dichlorovinyl)cysteine affects the susceptibility to Lipopolysaccharides] which results in increased expression of LYN mRNA (PMID 35811015)
- [S-(1,2-dichlorovinyl)cysteine co-treated with Lipopolysaccharides] results in increased expression of LYN mRNA (PMID 35811015)
- [S-(1,2-dichlorovinyl)cysteine co-treated with Lipopolysaccharides] results in decreased expression of LYNX1 mRNA (PMID 35811015)
- [S-(1,2-dichlorovinyl)cysteine affects the susceptibility to Lipopolysaccharides] which results in increased expression of LYPLAL1-DT mRNA (PMID 35811015)
- [S-(1,2-dichlorovinyl)cysteine affects the susceptibility to Lipopolysaccharides] which results in increased expression of LYSMD2 mRNA (PMID 35811015)
- [S-(1,2-dichlorovinyl)cysteine affects the susceptibility to Lipopolysaccharides] which results in increased expression of LYVE1 mRNA (PMID 35811015)
- [S-(1,2-dichlorovinyl)cysteine co-treated with Lipopolysaccharides] results in decreased expression of LYVE1 mRNA (PMID 35811015)
- [S-(1,2-dichlorovinyl)cysteine affects the susceptibility to Lipopolysaccharides] which results in increased expression of MAATS1 mRNA (PMID 35811015)
- [S-(1,2-dichlorovinyl)cysteine co-treated with Lipopolysaccharides] results in increased expression of MAATS1 mRNA (PMID 35811015)
- [S-(1,2-dichlorovinyl)cysteine affects the susceptibility to Lipopolysaccharides] which results in increased expression of MACC1 mRNA (PMID 35811015)
- [S-(1,2-dichlorovinyl)cysteine co-treated with Lipopolysaccharides] results in increased expression of MACC1 mRNA (PMID 35811015)
- [S-(1,2-dichlorovinyl)cysteine affects the susceptibility to Lipopolysaccharides] which results in increased expression of MAF mRNA (PMID 35811015)
- [S-(1,2-dichlorovinyl)cysteine co-treated with Lipopolysaccharides] results in decreased expression of MAF mRNA (PMID 35811015)
- [S-(1,2-dichlorovinyl)cysteine co-treated with Lipopolysaccharides] results in increased expression of MAFA mRNA (PMID 35811015)
- [S-(1,2-dichlorovinyl)cysteine affects the susceptibility to Lipopolysaccharides] which results in increased expression of MAGEB1 mRNA (PMID 35811015)
- [S-(1,2-dichlorovinyl)cysteine co-treated with Lipopolysaccharides] results in increased expression of MAGEB1 mRNA (PMID 35811015)
- [S-(1,2-dichlorovinyl)cysteine affects the susceptibility to Lipopolysaccharides] which results in increased expression of MAK mRNA (PMID 35811015)
- [S-(1,2-dichlorovinyl)cysteine affects the susceptibility to Lipopolysaccharides] which results in increased expression of MAMLD1 mRNA (PMID 35811015)
- [S-(1,2-dichlorovinyl)cysteine affects the susceptibility to Lipopolysaccharides] which results in increased expression of MAN1C1 mRNA (PMID 35811015)
- [S-(1,2-dichlorovinyl)cysteine co-treated with Lipopolysaccharides] results in decreased expression of MAN1C1 mRNA (PMID 35811015)
- [S-(1,2-dichlorovinyl)cysteine affects the susceptibility to Lipopolysaccharides] which results in increased expression of MANEA-DT mRNA (PMID 35811015)
- [S-(1,2-dichlorovinyl)cysteine affects the susceptibility to Lipopolysaccharides] which results in increased expression of MANSC1 mRNA (PMID 35811015)
- [S-(1,2-dichlorovinyl)cysteine co-treated with Lipopolysaccharides] results in decreased expression of MANSC1 mRNA (PMID 35811015)
- [S-(1,2-dichlorovinyl)cysteine affects the susceptibility to Lipopolysaccharides] which results in increased expression of MAP1A mRNA (PMID 35811015)
- [S-(1,2-dichlorovinyl)cysteine affects the susceptibility to Lipopolysaccharides] which results in increased expression of MAP1B mRNA (PMID 35811015)
